PLAC8 (Homo sapiens): relations recorded in Comparative Toxicogenomics Database
This database curates links between chemicals and genes. Its gene-to-gene pairs are inferred by rule, often only because both genes are linked to the same chemical, so the cited papers may not show a direct effect.

PLAC8 has its expression controlled by NOG [PMID 27188386]; PPARG [PMID 16197558].
PLAC8 is affected by 2,3,7,8-tetrachlorodibenzodioxine [PMID 21215274, 21632981, 22298810, 26238291]; Arsenic [PMID 36861143]; S-(1,2-dichlorovinyl)-L-cysteine [PMID 35811015]; aflatoxin B1 [PMID 20106945, 21641981, 27153756]; all-trans-retinoic acid [PMID 33167477]; benzo[a]pyrene [PMID 21632981, 22228805, 26238291, 27901495]; bisphenol A [PMID 32028606, 32156529, 34585602]; ciglitazone [PMID 16197558]; copper(II) sulfate [PMID 19549813]; cyclosporin A [PMID 20106945]; dioxygen [PMID 26516004]; dorsomorphin [PMID 27188386]; ethyl methanesulfonate [PMID 23649840]; formaldehyde [PMID 23649840]; leflunomide [PMID 28988120]; methotrexate [PMID 24449571]; mono(2-ethylhexyl) phthalate [PMID 36695872]; nickel atom [PMID 25583101]; paracetamol [PMID 26690555]; perfluorononanoic acid [PMID 32588087]; phenethyl isothiocyanate [PMID 26678675]; phenylmercury acetate [PMID 27188386]; potassium chromate [PMID 22714537]; propanal [PMID 26079696]; quinolin-8-ol [PMID 21632981].
PLAC8 is affected by silicon dioxide [PMID 25351596]; sodium arsenite [PMID 34032870]; sulforaphane [PMID 31838189]; tris(2-butoxyethyl) phosphate [PMID 29024780]; urethane [PMID 28818685]; valproic acid [PMID 29154799].